TXNDC2 (Homo sapiens): relations recorded in Comparative Toxicogenomics Database
Pathway Commons computed the links between genes from records about chemicals. Many just mean that two genes share a chemical or a treatment in the cited papers.

TXNDC2 is affected by CGP 52608 [PMID 28238834]; aflatoxin B1 [PMID 27153756]; all-trans-retinoic acid [PMID 33167477]; cadmium atom [PMID 24376830]; clothianidin [PMID 31626844]; cyclosporin A [PMID 27989131]; nitrogen dioxide [PMID 27206323]; rotenone [PMID 29955902].
TXNDC2 is in a complex with RORA.